MNXR130111: unspecific monooxygenase

Reaction: 1-Hydroxy bufuralol (MNXM164038) + NADPH (MNXM738702) = Bufuralol (MNXM44902) + NADP(+) (MNXM5)
Not balanced or not checked.
Compounds:
- 1-Hydroxy bufuralol (MNXM164038; sabiorkM:25958)
- NADPH (MNXM738702; chebi:57783), C21H26N7O17P3, charge -4, SMILES NC(=O)C1=CN([C@@H]2O[C@H](COP(=O)([O-])OP(=O)([O-])OC[C@H]3O[C@@H](N4C=NC5=C4N=CN=C5N)[C@H](OP(=O)([O-])[O-])[C@@H]3O)[C@@H](O)[C@H]2O)C=CC1
- Bufuralol (MNXM44902; chebi:34593), C16H23NO2, charge 0, SMILES CCC1=C2OC(C(O)CNC(C)(C)C)=CC2=CC=C1
- NADP(+) (MNXM5; chebi:58349), C21H25N7O17P3, charge -3, SMILES NC(=O)C1=CC=C[N+]([C@@H]2O[C@H](COP(=O)([O-])OP(=O)([O-])OC[C@H]3O[C@@H](N4C=NC5=C4N=CN=C5N)[C@H](OP(=O)([O-])[O-])[C@@H]3O)[C@@H](O)[C@H]2O)=C1
EC numbers: 1.14.14.1 (unspecific monooxygenase)

The same reaction in each source database:
- SABIO-RK 10866: NADP+ + Bufuralol = H+ + NADPH + 1-Hydroxy bufuralol
